MNXR106836: dATP:D-fructose 6-phosphotransferase

Reaction: beta-D-fructose 6-phosphate (MNXM1107898) + H(+) (MNXM1) + dADP (MNXM735047) = D-fructose (MNXM1363862) + dATP (MNXM286)
Mass and charge balanced.
Compounds:
- beta-D-fructose 6-phosphate (MNXM1107898; chebi:57634), C6H11O9P, charge -2, SMILES O=P([O-])([O-])OC[C@H]1O[C@](O)(CO)[C@@H](O)[C@@H]1O
- H(+) (MNXM1; mnx:PROTON), H, charge 1, SMILES [H+]
- dADP (MNXM735047; chebi:57667), C10H12N5O9P2, charge -3, SMILES NC1=NC=NC2=C1N=CN2[C@H]1C[C@H](O)[C@@H](COP(=O)([O-])OP(=O)([O-])[O-])O1
- D-fructose (MNXM1363862; chebi:37721), C6H12O6, charge 0, SMILES OC[C@H]1OC(O)(CO)[C@@H](O)[C@@H]1O
- dATP (MNXM286; chebi:61404), C10H12N5O12P3, charge -4, SMILES NC1=NC=NC2=C1N=CN2[C@H]1C[C@H](O)[C@@H](COP(=O)([O-])OP(=O)([O-])OP(=O)([O-])[O-])O1
EC numbers: 2.7.1.1 (hexokinase)

The same reaction in each source database:
- KEGG R01140 (dATP:D-fructose 6-phosphotransferase): dATP + D-Fructose <=> dADP + D-Fructose 6-phosphate
- ModelSEED rxn00842 (dATP:D-fructose 6-phosphotransferase; R01140): D-Fructose + dATP = H+ + D-fructose-6-phosphate + dADP
- ModelSEED rxn15150 (dATP:D-fructose 6-phosphotransferase; R01140): D-Fructose + dATP = H+ + dADP + beta-D-Fructose 6-phosphate
